Enzyme class EC 4.2.-.-: Lyases > Carbon-oxygen lyases

Members:

- EC 4.2.1.-: Hydro-lyases
- EC 4.2.2.-: Acting on polysaccharides
- EC 4.2.3.-: Acting on phosphates
- EC 4.2.99.-: Other carbon-oxygen lyases
